Lycopene (cpd03217) in ModelSEED biochemistry

formula C40H56, charge 0, mass 536.0; SMILES CC(C)=CCC/C(C)=C/C=C/C(C)=C/C=C/C(C)=C/C=C/C=C(C)/C=C/C=C(C)/C=C/C=C(\C)CCC=C(C)C; InChIKey OAIJSZIZWZSQBC-GYZMGTAESA-N

Synonyms: (6E,8E,10E,12E,14E,16E,18E,20E,22E,24E,26E)-2,6,10,14,19,23,27,31-octamethyldotriaconta-2,6,8,10,12,14,16,18,20,22,24,26,30-tridecaene; all-trans-lycopene; all-trans-Lycopene; psi,psi-carotene

KEGG C05432; MetaCyc CPD1F-114; ChEBI 15948; BiGG lycop

Formed in:
- beta-Carotene + A <=> Lycopene + AH2 (rxn06497)
- zeta-Carotene + A <=> Lycopene + AH2 (rxn06791)
- O2 + Neurosporene + AH2 <=> 2 H2O + Lycopene + A (rxn06792, EC 1.3.5.6, 1.3.99.26)
- 7,9,7',9'-Tetra-cis-lycopene <=> Lycopene (rxn07343, EC 5.2.1.-, 5.2.1.13)
- H2 + 3,4-Dehydrolycopene => Lycopene (rxn07349, EC 1.14.99.-)
- 2 O2 + zeta-Carotene + 2 AH2 <=> 4 H2O + Lycopene + 2 A (rxn11624)
- zeta-Carotene + 2 A <=> Lycopene + 2 AH2 (rxn16502, EC 1.3.99.26)
- 15-cis-Phytoene + 4 A <=> Lycopene + 4 AH2 (rxn16562, EC 1.3.99.31)
- 7',9'-cis-lycopene <=> Lycopene (rxn21785, EC 5.2.1.-)
- zeta-Carotene + 2 Acceptor <=> Lycopene + 2 Donor-H2 (rxn22877, EC 1.3.99.26)
- Neurosporene + Acceptor <=> Lycopene + Donor-H2 (rxn22878, EC 1.3.99.-)
- 15-cis-Phytoene + 4 Acceptor <=> Lycopene + 4 Donor-H2 (rxn22880, EC 1.3.99.31)
- O2 + Neurosporene + Donor-H2 <=> 2 H2O + Lycopene + Acceptor (rxn27472, EC 1.14.99.30)
- zeta-Carotene <=> 4 H+ + Lycopene (rxn28801, EC 1.14.99.30)
- 7997-TETRA-CIS-LYCOPENE <=> Lycopene (rxn28810)
- O2 + 2 H+ + Neurosporene + reduced plastoquinone <=> 2 H2O + Lycopene + oxidized plastoquinone (rxn34649)
- Neurosporene + ETR-Quinones <=> Lycopene + ETR-Quinols (rxn47303)
- 15-cis-Phytoene + 4 Sulfur-Acceptors <=> 8 H+ + Lycopene + 4 Donor-H2 (rxn48994)
- zeta-Carotene + 2 Sulfur-Acceptors <=> 4 H+ + Lycopene + 2 Donor-H2 (rxn49970)
- Neurosporene + Sulfur-Acceptors <=> 2 H+ + Lycopene + Donor-H2 (rxn49971)
Consumed in:
- Lycopene => gamma-Carotene (rxn03646, EC 5.5.1.19)
- Lycopene => delta-Carotene (rxn04772, EC 5.5.1.18)
- H2O + Lycopene <=> Rhodopin (rxn07350, EC 4.2.1.131)
- Lycopene => (2S,2'S)-Oscillol (rxn07635)
- Lycopene => R.g.-Keto I (rxn07637)
- Lycopene => beta-Carotene (rxn11573)
- O2 + Lycopene + AH2 <=> H2O + A + 3,4-Dehydrolycopene (rxn15683, EC 1.3.99.30)
- Lycopene + Acceptor <=> 3,4-Dehydrolycopene + Donor-H2 (rxn22283)
- 2 O2 + Lycopene => 2 pseudoionone + 4,9-dimethyldodeca-2,4,6,8,10-pentaene-1,12-dial (rxn22863)
- 2 O2 + Lycopene => Geranial + pseudoionone + (2E,4E,6E,8E,10E,12E)-2,6,11-trimethyltetradeca-2,4,6,8,10,12-hexaenedial (rxn22864)
- 2 O2 + Lycopene => Sulcatone + pseudoionone + (2E,4E,6E,8E,10E,12E,14E)-4,8,13-trimethylhexadeca-2,4,6,8,10,12,14-heptaenedial (rxn22865)
- 2 O2 + Lycopene => 2 Sulcatone + bixin aldehyde (rxn24714, EC 1.13.12.-)
- H2O + DMAPP + Lycopene + Acceptor <=> PPi + Donor-H2 + nonaflavuxanthin (rxn43435)
- H2O + DMAPP + Lycopene => PPi + C.p.482 (rxn44551, EC 2.5.1.cc)
- Lycopene + Sulfur-Acceptors <=> 2 H+ + 3,4-Dehydrolycopene + Donor-H2 (rxn49984)
- Lycopene => delta-carotene (rxn53426)
- H2O + DMAPP + Lycopene + Sulfur-Acceptors <=> PPi + 2 H+ + Donor-H2 + nonaflavuxanthin (rxn54030)